huang-lien-chieh-tu-tang
Rattus norvegicus, Comparative Toxicogenomics Database, MeSH C045607

Interactions in context:
- huang-lien-chieh-tu-tang inhibits the reaction [[COL2A1 protein co-treated with Freund's Adjuvant] results in decreased abundance of Amino Acids] (PMID 24709313)
- huang-lien-chieh-tu-tang inhibits the reaction [[COL2A1 protein co-treated with Freund's Adjuvant] results in decreased abundance of Pantothenic Acid] (PMID 24709313)
- huang-lien-chieh-tu-tang inhibits the reaction [[COL2A1 protein co-treated with Freund's Adjuvant] results in decreased abundance of phenylpyruvic acid] (PMID 24709313)
- huang-lien-chieh-tu-tang inhibits the reaction [[COL2A1 protein co-treated with Freund's Adjuvant] results in increased abundance of Allantoin] (PMID 24709313)
- huang-lien-chieh-tu-tang inhibits the reaction [[COL2A1 protein co-treated with Freund's Adjuvant] results in increased abundance of Amino Acids] (PMID 24709313)
- huang-lien-chieh-tu-tang inhibits the reaction [[COL2A1 protein co-treated with Freund's Adjuvant] results in increased abundance of Carnitine] (PMID 24709313)
- huang-lien-chieh-tu-tang inhibits the reaction [[COL2A1 protein co-treated with Freund's Adjuvant] results in increased abundance of Citric Acid] (PMID 24709313)
- huang-lien-chieh-tu-tang inhibits the reaction [[COL2A1 protein co-treated with Freund's Adjuvant] results in increased abundance of Creatine] (PMID 24709313)
- huang-lien-chieh-tu-tang inhibits the reaction [[COL2A1 protein co-treated with Freund's Adjuvant] results in increased abundance of Creatinine] (PMID 24709313)
- huang-lien-chieh-tu-tang inhibits the reaction [[COL2A1 protein co-treated with Freund's Adjuvant] results in increased abundance of phenylacetylglycine] (PMID 24709313)
- huang-lien-chieh-tu-tang inhibits the reaction [[COL2A1 protein co-treated with Freund's Adjuvant] results in increased abundance of Succinic Acid] (PMID 24709313)
- huang-lien-chieh-tu-tang inhibits the reaction [[COL2A1 protein co-treated with Freund's Adjuvant] results in increased abundance of Uridine] (PMID 24709313)
- huang-lien-chieh-tu-tang inhibits the reaction [[COL2A1 protein co-treated with Freund's Adjuvant] results in increased secretion of IL1B protein] (PMID 24709313)
